HPSE (HGNC:5164)
Organism: Homo sapiens
Type: Gene Ontology causal activity model
Gene products: HPSE

Activities:
1. heparanase activity, enabled by HPSE [direct assay: PMID 15126626]
   occurs in: lysosome [PMID 15126626]